MNXR97686: 2,3-dioxo-L-gulonate:hydrogen peroxide oxireductase

Reaction: L-threonate (MNXM1364438) + 2 H(+) (MNXM1) + oxalate (MNXM291) = H2O2 (MNXM732620) + 2,3-dioxo-L-gulonate (MNXM741619)
Mass and charge balanced.
Compounds:
- L-threonate (MNXM1364438; chebi:57561), C4H7O5, charge -1, SMILES O=C([O-])[C@H](O)[C@@H](O)CO
- H(+) (MNXM1; mnx:PROTON), H, charge 1, SMILES [H+]
- oxalate (MNXM291; chebi:30623), C2O4, charge -2, SMILES O=C([O-])C(=O)[O-]
- H2O2 (MNXM732620; chebi:16240), H2O2, charge 0, SMILES [H]OO[H]
- 2,3-dioxo-L-gulonate (MNXM741619; chebi:57441), C6H7O7, charge -1, SMILES O=C([O-])C(=O)C(=O)[C@H](O)[C@@H](O)CO

The same reaction in each source database:
- BiGG DOGULNO1 (2,3-dioxo-L-gulonate:hydrogen peroxide oxireductase): 2 H+ + Oxalate + L-Threonate = 2,3-Dioxo-L-gulonate + Hydrogen peroxide
- VMH DOGULNO1: Hydrogen peroxide + (4R,5S)-4,5,6-trihydroxy-2,3-dioxohexanoate => 2 h + oxalate(2-) + L-threonate
